Organism: Pseudomonas aeruginosa PAO1
Source: PAMDB

## Proteins
Bifunctional protein folD (folD, PA1796); Thymidylate synthase (thyA, PA0342); dihydrolipoamide dehydrogenase 3 LPD-3 (lpd3, PA4829); Dihydrofolate reductase (folA, PA0350); Serine hydroxymethyltransferase (glyA, PA4602); serine hydroxymethyltransferase (glyA2, PA2444); serine hydroxymethyltransferase (glyA1, PA5415)

## Metabolites
Hydrogen ion; ATP; ADP; Water; NADH; NADPH; NAD+; NADP+; Ammonium; phosphate; Carbon dioxide; Glycine; L-Serine; L-Methionine; L-Homocysteine; dUMP; dTMP

Pathway: N 10 -formyl-tetrahydrofolate biosynthesis (1CMET2-PWY)